A mathematical model


Species
- Pyrocatechol: symbol species_0; initial 0; CHEBI:18135
- Hippuric acid: symbol species_1; initial 0; CHEBI:18089
- Pyrogallol: symbol species_2; initial 0; CHEBI:16164
- (-)-Epicatechin: symbol species_3; initial 0; CHEBI:90
- 5-(4'-hydroxyphenyl)
-gamma-valerolactone: symbol species_4; initial 0
- 5-(3',5'-dihydroxyphenyl)
-gamma-valerolactone: symbol species_5; initial 0; HMDB HMDB0029187
- 5-(3',4'-dihydroxyphenyl)
-gamma-valerolactone: symbol species_6; initial 0; CHEBI:89285
- 4'-hydroxy-
phenylacetic acid: symbol species_7; initial 0; HMDB HMDB0000020
- 5-(3',4',5'-trihydroxyphenyl)
-gamma-valerolactone: symbol species_8; initial 0; HMDB HMDB0041691
- 1-(3',4',5'-trihydroxyphenyl)-
3-(2",4",6"-trihydroxy)propan-2-ol: symbol species_9; initial 0
- 5-(3'-hydroxyphenyl)
-gamma-valerolactone: symbol species_10; initial 0
- 4-hydroxybenzoic acid: symbol species_11; initial 0; HMDB HMDB0000500
- 3'-methoxy-4'hydroxy-
phenylacetic acid: symbol species_12; initial 0; HMDB HMDB0000118
- 4-hydroxy-5-(3',5'-dihydroxyphenyl)-
valeric acid: symbol species_13; initial 0
- 3-(3'-hydroxyphenyl)-
hydracrylic acid: symbol species_14; initial 0; HMDB HMDB0002643
- (-)-Epigallocatechin-3-O-gallate: symbol species_15; initial 0; CHEBI:4806
- 4-hydroxy-5(3',4'-didhydroxy-
phenyl)-valeric acid: symbol species_16; initial 0; HMDB HMDB0041679
- (-)-Epigallocatechin: symbol species_17; initial 0; CHEBI:42255
- 4-hydroxy-5-(3',4',5'-trihydroxyphenyl)-
valeric acid: symbol species_18; initial 0
- Gallic acid: symbol species_19; initial 0; CHEBI:30778
- 3-(3'-hydroxyphenyl)-
propionic acid: symbol species_20; initial 0; HMDB HMDB0000375
- 3',4'-dihydroxy-
phenylacetic acid: symbol species_21; initial 0; HMDB HMDB0001336
- 4-hydroxy-5-(3'-hydroxyphenyl)-
valeric acid: symbol species_22; initial 0
- 1-(3',4'-dihydroxyphenyl)-
3-(2",4",6"-trihydroxy)propan-2-ol: symbol species_23; initial 0

Reactions
1. idb9063a32 (biochemical reaction): 5-(3',4'-dihydroxyphenyl)
-gamma-valerolactone => 4-hydroxy-5(3',4'-didhydroxy-
phenyl)-valeric acid
2. id98097ac7 (biochemical reaction): 4'-hydroxy-
phenylacetic acid => 4-hydroxybenzoic acid
3. id732b3959 (biochemical reaction): 4-hydroxy-5-(3',4',5'-trihydroxyphenyl)-
valeric acid => 4-hydroxy-5-(3',5'-dihydroxyphenyl)-
valeric acid
4. ide3e968ff (catalysis): 1-(3',4'-dihydroxyphenyl)-
3-(2",4",6"-trihydroxy)propan-2-ol => 5-(3',4'-dihydroxyphenyl)
-gamma-valerolactone
5. id7f725f45 (biochemical reaction): (-)-Epigallocatechin-3-O-gallate => (-)-Epigallocatechin
6. id8adf4cca (catalysis): 1-(3',4',5'-trihydroxyphenyl)-
3-(2",4",6"-trihydroxy)propan-2-ol => 5-(3',4',5'-trihydroxyphenyl)
-gamma-valerolactone
7. idaafc4a4b (biochemical reaction): 4-hydroxy-5(3',4'-didhydroxy-
phenyl)-valeric acid => 4-hydroxy-5-(3'-hydroxyphenyl)-
valeric acid
8. idf9c7090 (catalysis): 4-hydroxy-5(3',4'-didhydroxy-
phenyl)-valeric acid => 3',4'-dihydroxy-
phenylacetic acid
9. id9ef525e0 (biochemical reaction): 5-(3',5'-dihydroxyphenyl)
-gamma-valerolactone => 4-hydroxy-5-(3',5'-dihydroxyphenyl)-
valeric acid
10. id4e0284b0 (biochemical reaction): 5-(3',4',5'-trihydroxyphenyl)
-gamma-valerolactone => 4-hydroxy-5-(3',4',5'-trihydroxyphenyl)-
valeric acid
11. idd5b57f9b (biochemical reaction): 5-(3',4'-dihydroxyphenyl)
-gamma-valerolactone => 5-(4'-hydroxyphenyl)
-gamma-valerolactone
12. id35b61835 (biochemical reaction): 5-(3'-hydroxyphenyl)
-gamma-valerolactone => 4-hydroxy-5-(3'-hydroxyphenyl)-
valeric acid
13. idb7e2fd0b (biochemical reaction): (-)-Epigallocatechin => 1-(3',4',5'-trihydroxyphenyl)-
3-(2",4",6"-trihydroxy)propan-2-ol
14. idac85fd5a (biochemical reaction): 3',4'-dihydroxy-
phenylacetic acid => 4'-hydroxy-
phenylacetic acid
15. ida3c91d00 (catalysis): 3-(3'-hydroxyphenyl)-
propionic acid => 3-(3'-hydroxyphenyl)-
hydracrylic acid
16. id87dcbe18 (biochemical reaction): 3',4'-dihydroxy-
phenylacetic acid => 3'-methoxy-4'hydroxy-
phenylacetic acid
17. idc10f6066 (catalysis): 4-hydroxy-5(3',4'-didhydroxy-
phenyl)-valeric acid => 3-(3'-hydroxyphenyl)-
propionic acid
18. idf90a10bc (biochemical reaction): (-)-Epigallocatechin-3-O-gallate => Pyrogallol
19. id87f8489a (biochemical reaction): 5-(3',4'-dihydroxyphenyl)
-gamma-valerolactone => 5-(3'-hydroxyphenyl)
-gamma-valerolactone
20. id1a790061 (biochemical reaction): (-)-Epicatechin => 1-(3',4'-dihydroxyphenyl)-
3-(2",4",6"-trihydroxy)propan-2-ol
21. id5289fbb9 (catalysis): 4-hydroxybenzoic acid => Hippuric acid
22. idcc83af91 (biochemical reaction): 5-(3',4',5'-trihydroxyphenyl)
-gamma-valerolactone => 5-(3',5'-dihydroxyphenyl)
-gamma-valerolactone
23. idfab5415b (catalysis): 4-hydroxy-5-(3',4',5'-trihydroxyphenyl)-
valeric acid => 3',4'-dihydroxy-
phenylacetic acid
24. iddcf94232 (biochemical reaction): Pyrogallol => Pyrocatechol
25. id2a2724fc (biochemical reaction): (-)-Epigallocatechin-3-O-gallate => Gallic acid

This is WP3682 (SBML model, repository egonw/xenobiotic-metabolism).



Schematic representation of the metabolism of flavan-3-ols in the human body. Full arrows represent a direct link (most likely one enzyme or step involved), whereas dashed arrows represent most likely several enzymes or steps. Please note that the structures are found in human urine as conjugates with glucuronide, sulfate, and/or methyl groups. Flavan-3-ols are compounds abundant in food products like green tea, red wine, and chocolate. As a result of many people consuming one or more of these food products, the (conjugated) breakdown products of flavan-3-ols are often encountered in human urine. The breakdown is mostly the result of gut microbes that convert the food metabolites through different routes towards small phenolic acids and eventually benzoic acid that readilly forms a conjugate with glycine to result in hippuric acid, a common gut microbial product. A complete list of the conjugates encountered in urine after tea intake can be found with the study of Van der Hooft et al. (2012). The scheme was adapted from Roowi et al. (2010) based on the urinary compounds annotated and identified in the study by Van der Hooft et al. (2012).
Green tea flavan-3-ols: Colonic degradation and urinary excretion of catabolites by humans Roowi, Suri; Stalmach, Angelique; Mullen, William; Lean, Michael E. J.; Edwards, Christine A.; Crozier, Alan Journal of Agricultural and Food Chemistry (2010), 58 (2), 1296-1304 CODEN: JAFCAU; ISSN:0021-8561. (American Chemical Society)
Structural Elucidation and Quantification of Phenolic Conjugates Present in Human Urine after Tea Intake Justin J. J. van der Hooft, Ric C. H. de Vos, Velitchka Mihaleva, Raoul J. Bino, Lars Ridder, Niels de Roo, Doris M. Jacobs, John P. M. van Duynhoven, and Jacques Vervoort Analytical Chemistry 2012 84 (16), 7263-7271 DOI: 10.1021/ac3017339